MNXR121130: phospholipase C

Reaction: phosphoethanolamine + a 1-alk-1-enyl-sn-glycerol = lysophosphatidylethanolamine P-20:0 + H2O
Not balanced or not checked.
Compounds:
- phosphoethanolamine (MNXM187; chebi:58190), C2H7NO4P, charge -1, SMILES [NH3+]CCOP(=O)([O-])[O-]
- a 1-alk-1-enyl-sn-glycerol (MNXM728906; metacycM:1-Alkenyl-glycerol), C5H9O3*, charge 0, SMILES [*]/C=C/OC[C@@H](O)CO
- lysophosphatidylethanolamine P-20:0 (MNXM730296; chebi:138551), C7H15NO6P*, charge 0, SMILES [*]/C=C/OC[C@@H](O)COP(=O)(O)OCCN
- H2O (WATER; mnx:WATER), H2O, charge 0, SMILES [H]O[H]
EC numbers: 3.1.4.3 (phospholipase C)

The same reaction in each source database:
- MetaCyc RXN-17738: a 1-O-(alk-1-enyl)-sn-glycero-3-phosphoethanolamine + H2O => a 1-alk-1-enyl-sn-glycerol + O-phosphoethanolamine + H+
- ModelSEED rxn45936: H2O + 1-Alkenylglycerophosphoethanolamines = H+ + Phosphoethanolamine + 1-Alkenyl-glycerol
